Organism: Gallus gallus

Receptors in cell-cell communication lists:
ATP1A3 (Sodium/potassium-transporting ATPase subunit alpha-3): listed by ConnectomeDB2025; inferred from the human pair; PMID 16630822
DAG1: listed by ConnectomeDB2025; inferred from the human pair; PMID 28581497
ITGAV (Integrin alpha-V): listed by ConnectomeDB2025; PMID 9367446
ITGB1 (Integrin beta-1): listed by ConnectomeDB2025; PMID 9367446
LRP4: listed by ConnectomeDB2025; inferred from the human pair; PMID 18848351
MUSK (Muscle, skeletal receptor tyrosine protein kinase): listed by ConnectomeDB2025; inferred from the human pair; PMID 8653787
NCAM1 (Neural cell adhesion molecule 1): listed by ConnectomeDB2025; PMID 8807193
PTPRS (Receptor-type tyrosine-protein phosphatase S): listed by ConnectomeDB2025; PMID 11865065

Ligand: AGRN
Protein name: Agrin